Curated chemical-gene interactions, Comparative Toxicogenomics Database
Organism: Homo sapiens

The compound results in decreased expression of mRNA:
- ASCL1, ATL1, EFS, FAXC, FCMR, GTF2IRD2B, H2BC5, KCTD15, KLF11, MACROH2A2, NAGPA, NFKB1, NSMAF, SIRT1, TFAM (PMID 31526819)

The compound results in increased expression of mRNA:
- BMF, CSRNP1, IQCN, LFNG, PPARGC1A, S1PR3, SIRT3, TNFRSF19 (PMID 31526819)

The compound results in increased expression of protein:
- COX4I1, LFNG, PPARGC1A, SIRT3, TFAM (PMID 31526819)

The compound results in decreased expression of protein:
- ASCL1 (PMID 31526819)

Effects on cell and tissue processes:
- the compound results in decreased benzoate transport, in Caco-2 Cells (PMID 8140053)
- [the compound results in decreased benzoate transport] which results in decreased transepithelial transport, in Caco-2 Cells (PMID 8140053)
- [sodium arsenite affects carboxylic acid metabolic process] which results in increased abundance of the compound, in Hep G2 Cells (PMID 38734222)
- the compound results in increased mitochondrial DNA replication, in Neurons, Cell Line, Tumor, Mitochondria (PMID 31526819)
- the compound affects regulation of mitochondrial membrane potential, in Neurons, Cell Line, Tumor (PMID 31526819)
- [decabromodiphenyl ethane affects short-chain fatty acid metabolic process] which affects the abundance of the compound, in Colon (PMID 35961412)
- [perfluorooctanoic acid affects short-chain fatty acid metabolic process] which results in increased abundance of the compound, in Feces (PMID 30813950)
- [tribromodiphenyl ether 28 affects short-chain fatty acid metabolic process] which results in decreased abundance of the compound, in Feces (PMID 30813950)

Compound: propionic acid (MeSH C029658)
